RHEA:56456: 12-epi-fischerindole U synthase

Enzyme classification: EC 5.5.1.33, 12-epi-fischerindole U synthase
Equation: 3-geranyl-3-[(Z)-2-isocyanoethenyl]-1H-indole = 12-epi-fischerindole U
Left side:
- 3-geranyl-3-[(Z)-2-isocyanoethenyl]-1H-indole [3-geranyl-3-[(Z)-2-isocyanovinyl]-3H-indole]: CHEBI:140439; formula C21H24N2, charge 0; SMILES [C-]#[N+]/C=C\C1(C/C=C(\C)CCC=C(C)C)C=Nc2ccccc21
Right side:
- 12-epi-fischerindole U: CHEBI:140442; formula C21H24N2, charge 0; SMILES [C-]#[N+][C@@H]1[C@@H]2c3c([nH]c4ccccc34)C(C)(C)[C@H]2CC[C@@]1(C)C=C
Reaction SMILES (left to right): [C-]#[N+]/C=C\C1(C/C=C(\C)CCC=C(C)C)C=NC2=CC=CC=C21>>[H][C@@]12/C3=C(/NC4=CC=CC=C43)C(C)(C)[C@@]1([H])CC[C@@](C)(C=C)[C@@H]2[N+]#[C-]
Status: approved, chemically balanced.
Cross-references: MetaCyc RXN-19282; KEGG R12006

Literature: PMID:28288107
